Insulin signaling pathway
The Mammalian Tribbles Homolog TRIB3, Glucose Homeostasis, and Cardiovascular Diseases. Sabrina Prudente, et al. Endocr Rev. 2012 Aug;33(4):526-546. PMC3410226, F1

Schematic representation of insulin signaling pathway. Insulin binding to its receptor, a transmembrane glycoprotein consisting of two α- and two β-subunits, which possesses tyrosine kinase activity, represents the first step in the insulin signaling cascade. After insulin binding to the α-subunit, β-subunit tyrosine residues become autophosphorylated. This increases intrinsic receptor kinase activity and accelerates tyrosine phosphorylation of the receptor substrates, the most important of which are IRS-1 and IRS-2. IRS-1 and IRS-2 bind the regulatory subunit of PI3K, which catalyzes the production of PIP3. PIP3 acts as a secondary messenger activating the serine/threonine protein kinase Akt, which finally mediates most insulin actions. Several negative modulators of insulin signaling have been described. A few of them act by protein-protein interaction: as shown on the right side of the insulin signaling cascade, the class II transmembrane glycoprotein ENPP1 binds and inactivates insulin receptor tyrosine kinase activity, whereas the pseudokinase TRIB3 binds Akt and inhibits downstream signaling. APPL1 competes with this latter binding, thus antagonizing TRIB3 inhibition of Akt-mediated insulin signaling. Other inhibitors act by modifying the phosphorylation state of signaling molecules: as shown on the left side of the insulin signaling cascade, these include phosphotyrosine phosphatase-1B (PTP-1B), a tyrosine phosphatase on the insulin receptor; TNF-α, IL-6, and C-reactive protein (CRP), chronic inflammation-related molecules that induce IRS-1 serine phosphorylation and subsequent inactivation; the inositol-5 phosphatase SHIP2, which dephosphorylates PIP3; and finally, phosphatase PH domain leucine-rich repeat protein phosphatase-1 (PHLPP-1), a specific Akt Ser473 phosphatase. Based on our present knowledge, it is entirely possible that, in some individuals, alterations to this redundant and complex network may be pathogenic for insulin resistance and related metabolic derangements.

Automatic matches of the figure's words to Homo sapiens gene names (unchecked): ENPP1, CRP, TRIB3, PHLPP1
